Iron Metabolism

ModelSEED biochemistry holds 15 reactions in this class.

Broader classes: Inorganic Nutrient Metabolism; Degradation/Utilization/Assimilation

Pathways whose reactions all fall in this class (2):
- Fe(II) oxidation (11 reactions)
- iron reduction and absorption (4 reactions)